Organism: Mus musculus
Source: PhosphoSitePlus regulatory sites

Modified sites with a known effect (2):
- Y196 phosphorylation: GTQGPRHyMACYSTS | process: cell adhesion, altered; signaling pathway regulation | PMID 31740618
- Y200 phosphorylation: PRHYMACySTSVPHS | process: cell adhesion, altered; signaling pathway regulation | PMID 31740618

Protein: Cldn6 (claudin 6)
Protein type: Cell adhesion; Membrane protein, integral; Membrane protein, multi-pass
UniProt: Q9Z262
